# [formate-C-acetyltransferase]-activating enzyme
EC 1.97.1.4
Class: Oxidoreductases > Other oxidoreductases > Sole sub-subclass for oxidoreductases that do not belong in the other subclasses
Systematic name: [formate C-acetyltransferase]-glycine dihydroflavodoxin:S-adenosyl-L-methionine oxidoreductase (S-adenosyl-L-methionine cleaving)
Also called: PFL activase; PFL-glycine:S-adenosyl-L-methionine H transferase (flavodoxin-oxidizing, S-adenosyl-L-methionine-cleaving); formate acetyltransferase activating enzyme; formate acetyltransferase-glycine dihydroflavodoxin:S-adenosyl-L-methionine oxidoreductase (S-adenosyl-L-methionine cleaving); pyruvate formate-lyase activating enzyme; pyruvate formate-lyase 1 activating enzyme

Reaction:
- S-adenosyl-L-methionine + dihydroflavodoxin + [formate C-acetyltransferase]-glycine = 5'-deoxyadenosine + L-methionine + flavodoxin semiquinone + [formate C-acetyltransferase]-glycin-2-yl radical

Reactions in KEGG:
- S-Adenosyl-L-methionine + Dihydroflavodoxin + Protein glycine <=> 5'-Deoxyadenosine + L-Methionine + Flavodoxin semiquinone + Protein glycin-2-yl radical (R04710)

Substrates:
- S-adenosyl-L-methionine; dihydroflavodoxin; [formate C-acetyltransferase]-glycine

Products:
- 5'-deoxyadenosine; L-methionine; flavodoxin semiquinone; [formate C-acetyltransferase]-glycin-2-yl radical

Comment:
- An iron-sulfur protein. A single glycine residue in EC 2.3.1.54, formate C-acetyltransferase, is oxidized to the corresponding radical by transfer of H from its CH2 to AdoMet with concomitant cleavage of the latter. The reaction requires Fe2+. The first stage is reduction of the AdoMet to give methionine and the 5'-deoxyadenosin-5'-yl radical, which then abstracts a hydrogen radical from the glycine residue.

Orthologs:
- pyruvate formate lyase activating enzyme (pflA, pflC, K04069): E. coli ybiY, pflA, pflC
- putative pyruvate formate lyase activating enzyme (pflX, K04070)
- anaerobic ribonucleoside-triphosphate reductase activating protein (nrdG, K04068): E. coli nrdG

History:
- EC 1.97.1.4 created 1999, modified 2004
